Curated chemical-gene interactions, Comparative Toxicogenomics Database (part 8 of 10)
Organism: Mus musculus

- [[Phosphorus, Dietary co-treated with the compound] affects creatinine metabolic process] which results in increased abundance of Creatinine, in Serum (PMID 39332792)
- pinitol inhibits the reaction [the compound affects creatinine metabolic process], in Serum (PMID 29752894)
- pinitol inhibits the reaction [the compound affects creatinine metabolic process], in Urine (PMID 29752894)
- rosamultin inhibits the reaction [[the compound affects creatinine metabolic process] which results in decreased abundance of Creatinine], in Urine (PMID 34533242)
- rosamultin inhibits the reaction [[the compound affects creatinine metabolic process] which results in increased abundance of Creatinine], in Serum (PMID 34533242)
- Rutin inhibits the reaction [[the compound affects creatinine metabolic process] which results in increased abundance of Creatinine], in Serum (PMID 32787450)
- [sarpogrelate co-treated with Carbidopa] inhibits the reaction [[the compound affects creatinine metabolic process] which results in increased abundance of Creatinine], in Serum (PMID 34560070)
- sarpogrelate inhibits the reaction [[the compound affects creatinine metabolic process] which results in increased abundance of Creatinine], in Serum (PMID 34560070)
- trichostatin A inhibits the reaction [the compound results in decreased creatinine metabolic process], in Serum (PMID 29476062)
- trichostatin A inhibits the reaction [[the compound results in decreased creatinine metabolic process] which results in increased abundance of Creatinine], in Serum (PMID 29476062)
- wedelolactone inhibits the reaction [[the compound affects creatinine metabolic process] which results in increased abundance of Creatinine], in Serum (PMID 37057715)
- BDKRB2 gene mutant form inhibits the reaction [the compound results in increased cytokine production involved in inflammatory response] (PMID 24975837)
- the compound results in increased cytokine production involved in inflammatory response (PMID 24975837)
- ambrisentan inhibits the reaction [[the compound results in increased detection of oxidative stress] which results in decreased superoxide dismutase activity], in Kidney (PMID 39892498)
- ambrisentan inhibits the reaction [[the compound results in increased detection of oxidative stress] which results in increased abundance of Malondialdehyde], in Kidney (PMID 39892498)
- ambrisentan inhibits the reaction [[the compound results in increased detection of oxidative stress] which results in increased abundance of Nitric Oxide], in Kidney (PMID 39892498)
- Chlorogenic Acid inhibits the reaction [the compound results in increased detection of oxidative stress], in Kidney (PMID 25043994)
- [the compound co-treated with IL6 gene mutant form] results in increased detection of oxidative stress (PMID 23384965)
- the compound results in increased detection of oxidative stress, in Kidney (PMID 25043994, 34476871, 39892498)
- the compound results in increased detection of oxidative stress, in Organ of Corti, Cell Line, Transformed (PMID 39608515)
- [the compound results in increased detection of oxidative stress] which results in decreased abundance of Glutathione, in Kidney (PMID 34476871)
- [the compound results in increased detection of oxidative stress] which results in decreased superoxide dismutase activity, in Kidney (PMID 39892498)
- [the compound results in increased detection of oxidative stress] which results in increased abundance of Malondialdehyde, in Kidney (PMID 34476871, 39892498)
- [the compound results in increased detection of oxidative stress] which results in increased abundance of Nitric Oxide, in Kidney (PMID 39892498)
- [the compound results in increased detection of oxidative stress] which results in increased abundance of Reactive Oxygen Species, in Organ of Corti, Cell Line, Transformed (PMID 39608515)
- [Lithium Chloride co-treated with the compound] results in increased detection of oxidative stress, in Organ of Corti, Cell Line, Transformed (PMID 39608515)
- [[Lithium Chloride co-treated with the compound] results in increased detection of oxidative stress] which results in increased abundance of Reactive Oxygen Species, in Organ of Corti, Cell Line, Transformed (PMID 39608515)
- the compound results in decreased drinking behavior, in Body Regions (PMID 29148169)
- the compound results in increased establishment of protein localization to chromatin, in Kidney (PMID 35842499)
- [the compound results in increased establishment of protein localization to chromatin] which binds to and affects the localization of NFE2L2 protein, in Kidney (PMID 35842499)
- the compound affects estrous cycle, in Genitalia, Female (PMID 38056807)
- ferrostatin-1 inhibits the reaction [the compound affects estrous cycle], in Genitalia, Female (PMID 38056807)
- the compound results in increased excretion, in Kidney (PMID 31493026)
- SLC22A1 protein affects the reaction [the compound results in increased excretion], in Kidney (PMID 31493026)
- SLC22A2 protein affects the reaction [the compound results in increased excretion], in Kidney (PMID 31493026)
- the compound affects feeding behavior (PMID 36178099)
- the compound results in decreased feeding behavior (PMID 37769865)
- Curcumin inhibits the reaction [the compound affects feeding behavior] (PMID 36178099)
- the compound results in increased ferroptosis, in Organ of Corti, Hair Cells, Auditory, Outer, Cell Line (PMID 34302894)
- the compound results in increased ferroptosis, in Kidney (PMID 38014886)
- [the compound results in increased ferroptosis] which results in increased abundance of Iron, in Kidney (PMID 38014886)
- cordycepin inhibits the reaction [[the compound results in increased ferroptosis] which results in increased abundance of Iron], in Kidney (PMID 38014886)
- GSK3B protein affects the reaction [[the compound results in increased ferroptosis] which results in increased abundance of Iron], in Kidney (PMID 38014886)
- the compound affects fumarate metabolic process, in Heart (PMID 36100043)
- [the compound affects fumarate metabolic process] which results in increased abundance of fumaric acid, in Heart (PMID 36100043)
- the compound affects generation of ovulation cycle rhythm, in Vagina (PMID 31874189)
- the compound results in decreased germ-line stem cell division, in Testis, Germ Cells (PMID 29733421)
- [Etoposide co-treated with the compound co-treated with Bleomycin] results in decreased germ-line stem cell division, in Testis, Germ Cells (PMID 29733421)
- [the compound affects regulation of glomerular filtration] which results in decreased glomerular filtration, in Kidney (PMID 32856486)
- nutlin 3 inhibits the reaction [[the compound affects regulation of glomerular filtration] which results in decreased glomerular filtration], in Kidney (PMID 32856486)
- the compound affects glutamate metabolic process, in Serum (PMID 35447140, 36100043)
- [the compound affects glutamate metabolic process] which affects the abundance of Glutamic Acid, in Serum (PMID 36100043)
- [the compound affects glutamate metabolic process] which affects the abundance of Pyrrolidonecarboxylic Acid, in Serum (PMID 35447140)
- Omeprazole affects the reaction [[the compound affects glutamate metabolic process] which affects the abundance of Pyrrolidonecarboxylic Acid], in Serum (PMID 35447140)
- astilbin inhibits the reaction [the compound results in decreased glutathione biosynthetic process], in Kidney (PMID 29471006)
- the compound inhibits the reaction [the compound results in decreased glutathione biosynthetic process], in Kidney (PMID 22987311)
- the compound results in decreased glutathione biosynthetic process, in Kidney (PMID 22987311, 25665769, 29471006)
- the compound results in decreased glutathione biosynthetic process (PMID 28606469)
- the compound results in decreased glutathione biosynthetic process, in Ovary (PMID 31874189)
- [the compound results in decreased glutathione biosynthetic process] which results in decreased abundance of Glutathione, in Ovary (PMID 31874189)
- hesperetin inhibits the reaction [the compound results in decreased glutathione biosynthetic process], in Kidney (PMID 31153982)
- pinitol inhibits the reaction [the compound results in decreased glutathione biosynthetic process], in Kidney (PMID 29752894)
- Resveratrol inhibits the reaction [the compound results in decreased glutathione biosynthetic process] (PMID 28606469)
- Chloroquine inhibits the reaction [[the compound affects glutathione metabolic process] which results in decreased abundance of Glutathione], in Organ of Corti, Hair Cells, Auditory, Outer, Cell Line (PMID 34302894)
- the compound affects glutathione metabolic process, in Kidney (PMID 34476871, 34785303, 38014886)
- the compound affects glutathione metabolic process, in Testis (PMID 27815112)
- the compound affects glutathione metabolic process, in Hippocampus (PMID 32567747)
- the compound affects glutathione metabolic process, in Ovarian Follicle (PMID 33031932)
- the compound affects glutathione metabolic process, in Cochlea (PMID 34302894)
- the compound affects glutathione metabolic process, in Organ of Corti, Hair Cells, Auditory, Outer, Cell Line (PMID 34302894)
- [the compound affects glutathione metabolic process] which results in decreased abundance of Glutathione, in Testis (PMID 27815112)
- [the compound affects glutathione metabolic process] which results in decreased abundance of Glutathione, in Hippocampus (PMID 32567747)
- [the compound affects glutathione metabolic process] which results in decreased abundance of Glutathione, in Kidney (PMID 34476871, 34785303, 38014886)
- [the compound affects glutathione metabolic process] which results in decreased abundance of Glutathione, in Ovarian Follicle (PMID 33031932)
- [the compound affects glutathione metabolic process] which results in decreased abundance of Glutathione, in Cochlea (PMID 34302894)
- [the compound affects glutathione metabolic process] which results in decreased abundance of Glutathione, in Organ of Corti, Hair Cells, Auditory, Outer, Cell Line (PMID 34302894)
- cordycepin inhibits the reaction [[the compound affects glutathione metabolic process] which results in decreased abundance of Glutathione], in Kidney (PMID 38014886)
- ferrostatin-1 inhibits the reaction [[the compound affects glutathione metabolic process] which results in decreased abundance of Glutathione], in Organ of Corti, Hair Cells, Auditory, Outer, Cell Line (PMID 34302894)
- ferrostatin-1 inhibits the reaction [[the compound affects glutathione metabolic process] which results in decreased abundance of Glutathione], in Kidney (PMID 34785303)
- gap 27 peptide inhibits the reaction [[the compound affects glutathione metabolic process] which results in decreased abundance of Glutathione], in Kidney (PMID 34785303)
- GSK3B protein affects the reaction [[the compound affects glutathione metabolic process] which results in decreased abundance of Glutathione], in Kidney (PMID 38014886)
- Hemin inhibits the reaction [the compound affects glutathione metabolic process], in Testis (PMID 27815112)
- Hemin inhibits the reaction [[the compound affects glutathione metabolic process] which results in decreased abundance of Glutathione], in Testis (PMID 27815112)
- Linagliptin inhibits the reaction [[the compound affects glutathione metabolic process] which results in decreased abundance of Glutathione], in Hippocampus (PMID 32567747)
- Rutin inhibits the reaction [[the compound affects glutathione metabolic process] which results in decreased abundance of Glutathione], in Ovarian Follicle (PMID 33031932)
- the compound inhibits the reaction [the compound results in decreased glutathione peroxidase activity], in Kidney (PMID 22987311)
- the compound results in decreased glutathione peroxidase activity, in Kidney (PMID 22987311)
- the compound results in decreased glutathione peroxidase activity, in Testis (PMID 28606469)
- Resveratrol inhibits the reaction [the compound results in decreased glutathione peroxidase activity], in Testis (PMID 28606469)
- the compound inhibits the reaction [the compound results in decreased glutathione transferase activity], in Kidney (PMID 22987311)
- the compound results in decreased glutathione transferase activity, in Kidney (PMID 22987311)
- the compound results in increased glutathione transferase activity, in Testis (PMID 28606469)
- Resveratrol inhibits the reaction [the compound results in increased glutathione transferase activity], in Testis (PMID 28606469)
- [the compound co-treated with Arsenic Trioxide] results in decreased hexokinase activity, in Membranes (PMID 31149761)
- the compound results in decreased hexokinase activity, in Membranes (PMID 31149761)
- the compound results in increased histone H3-K9 dimethylation, in Organ of Corti, Hair Cells, Auditory (PMID 23429292)
- the compound results in increased inflammatory response, in Kidney (PMID 31306688)
- the compound results in increased inflammatory response, in Hypothalamus (PMID 37769865)
- [the compound results in increased inflammatory response] which results in increased expression of IL1B mRNA, in Hypothalamus (PMID 37769865)
- [the compound results in increased inflammatory response] which results in increased expression of PTGS2 mRNA, in Hypothalamus (PMID 37769865)
- [the compound results in increased inflammatory response] which results in increased expression of TNF mRNA, in Hypothalamus (PMID 37769865)
- Minocycline inhibits the reaction [the compound results in increased inflammatory response], in Hypothalamus (PMID 37769865)
- Minocycline inhibits the reaction [[the compound results in increased inflammatory response] which results in increased expression of IL1B mRNA], in Hypothalamus (PMID 37769865)
- Minocycline inhibits the reaction [[the compound results in increased inflammatory response] which results in increased expression of PTGS2 mRNA], in Hypothalamus (PMID 37769865)
- Minocycline inhibits the reaction [[the compound results in increased inflammatory response] which results in increased expression of TNF mRNA], in Hypothalamus (PMID 37769865)
- Chloroquine inhibits the reaction [the compound affects iron ion homeostasis], in Organ of Corti, Hair Cells, Auditory, Outer, Cell Line, Intracellular Space (PMID 34302894)
- the compound affects iron ion homeostasis, in Organ of Corti, Hair Cells, Auditory, Outer, Cell Line, Intracellular Space (PMID 34302894)
- the compound affects iron ion homeostasis, in Kidney (PMID 38014886)
- [the compound affects iron ion homeostasis] which results in increased abundance of Iron, in Kidney (PMID 38014886)
- [the compound affects iron ion homeostasis] which results in increased abundance of Iron, in Ovary (PMID 38056807)
- cordycepin inhibits the reaction [[the compound affects iron ion homeostasis] which results in increased abundance of Iron], in Kidney (PMID 38014886)
- ferrostatin-1 inhibits the reaction [the compound affects iron ion homeostasis], in Organ of Corti, Hair Cells, Auditory, Outer, Cell Line, Intracellular Space (PMID 34302894)
- ferrostatin-1 inhibits the reaction [[the compound affects iron ion homeostasis] which results in increased abundance of Iron], in Ovary (PMID 38056807)
- GSK3B protein affects the reaction [[the compound affects iron ion homeostasis] which results in increased abundance of Iron], in Kidney (PMID 38014886)
- Rosiglitazone inhibits the reaction [[the compound affects iron ion homeostasis] which results in increased abundance of Iron], in Ovary (PMID 38056807)
- the compound results in decreased JNK cascade, in Lung (PMID 29148169)
- the compound results in increased lactate dehydrogenase activity, in Liver (PMID 28606469)
- Resveratrol inhibits the reaction [the compound results in increased lactate dehydrogenase activity], in Liver (PMID 28606469)
- the compound inhibits the reaction [the compound results in decreased L-ascorbic acid biosynthetic process], in Kidney (PMID 22987311)
- the compound results in decreased L-ascorbic acid biosynthetic process, in Kidney (PMID 22987311)
- the compound results in increased L-aspartate:2-oxoglutarate aminotransferase activity, in Liver (PMID 28606469)
- Resveratrol affects the reaction [the compound results in increased L-aspartate:2-oxoglutarate aminotransferase activity], in Liver (PMID 28606469)
- 2-(4-(2-carboxyethyl)phenethylamino)-5'-N-ethylcarboxamidoadenosine inhibits the reaction [[Phosphorus, Dietary co-treated with the compound] results in increased leukocyte migration involved in inflammatory response], in Kidney (PMID 39332792)
- aucubin inhibits the reaction [the compound results in increased leukocyte migration involved in inflammatory response], in Kidney (PMID 32504734)
- the compound results in increased leukocyte migration involved in inflammatory response, in Kidney Tubules (PMID 28782499, 34423507)
- the compound results in increased leukocyte migration involved in inflammatory response, in Kidney (PMID 32504734, 32787450, 39892498)
- ginsenoside Rg3 inhibits the reaction [the compound results in increased leukocyte migration involved in inflammatory response], in Kidney Tubules (PMID 34423507)
- [Phosphorus, Dietary co-treated with the compound] results in increased leukocyte migration involved in inflammatory response, in Kidney (PMID 39332792)
- Rutin inhibits the reaction [the compound results in increased leukocyte migration involved in inflammatory response], in Kidney (PMID 32787450)
- anemoside B4 inhibits the reaction [[the compound affects lipid catabolic process] which results in decreased abundance of Malondialdehyde], in Kidney (PMID 32991863)
- [Arsenic Trioxide co-treated with the compound] affects lipid catabolic process, in Liver (PMID 31149761)
- [[Arsenic Trioxide co-treated with the compound] affects lipid catabolic process] which results in increased abundance of Malondialdehyde, in Liver (PMID 31149761)
- aucubin inhibits the reaction [[the compound affects lipid catabolic process] which results in increased abundance of 4-hydroxy-2-nonenal], in Kidney (PMID 32504734)
- Carbidopa inhibits the reaction [[the compound affects lipid catabolic process] which results in increased abundance of Malondialdehyde], in Kidney (PMID 34560070)
- Chloroquine inhibits the reaction [[the compound affects lipid catabolic process] which results in increased abundance of Malondialdehyde], in Organ of Corti, Hair Cells, Auditory, Outer, Cell Line, Intracellular Space (PMID 34302894)
- Chloroquine inhibits the reaction [[the compound affects lipid catabolic process] which results in increased oxidation of C11-BODIPY(581-591)], in Organ of Corti, Hair Cells, Auditory, Outer, Cell Line, Intracellular Space (PMID 34302894)
- the compound affects lipid catabolic process, in Liver (PMID 31149761)
- the compound affects lipid catabolic process, in Kidney (PMID 32504734, 32991863, 34476871)
- the compound affects lipid catabolic process, in Hippocampus (PMID 32567747)
- the compound affects lipid catabolic process, in Organ of Corti (PMID 34302894)
- the compound affects lipid catabolic process, in Organ of Corti, Hair Cells, Auditory, Outer, Cell Line, Intracellular Space (PMID 34302894)
- [the compound affects lipid catabolic process] which results in decreased abundance of Malondialdehyde, in Kidney (PMID 32991863)
- [the compound affects lipid catabolic process] which results in increased abundance of 4-hydroxy-2-nonenal, in Kidney (PMID 32504734)
- [the compound affects lipid catabolic process] which results in increased abundance of 4-hydroxy-2-nonenal, in Organ of Corti (PMID 34302894)
- [the compound affects lipid catabolic process] which results in increased abundance of Malondialdehyde, in Liver (PMID 31149761)
- [the compound affects lipid catabolic process] which results in increased abundance of Malondialdehyde, in Hippocampus (PMID 32567747)
- [the compound affects lipid catabolic process] which results in increased abundance of Malondialdehyde, in Kidney (PMID 34476871, 34560070)
- [the compound affects lipid catabolic process] which results in increased abundance of Malondialdehyde, in Organ of Corti, Hair Cells, Auditory, Outer, Cell Line, Intracellular Space (PMID 34302894)
- [the compound affects lipid catabolic process] which results in increased oxidation of C11-BODIPY(581-591), in Organ of Corti, Hair Cells, Auditory, Outer, Cell Line, Intracellular Space (PMID 34302894)
- the compound results in increased lipid catabolic process, in Kidney (PMID 25665769, 29752894, 31153982)
- the compound results in increased lipid catabolic process, in Liver (PMID 30550853)
- the compound results in increased lipid catabolic process (PMID 28606469)
- [the compound results in increased lipid catabolic process] which results in increased abundance of 4-hydroxy-2-nonenal, in Kidney (PMID 31306688)
- [the compound results in increased lipid catabolic process] which results in increased abundance of Malondialdehyde, in Liver (PMID 30550853)
- ferrostatin-1 inhibits the reaction [[the compound affects lipid catabolic process] which results in increased abundance of Malondialdehyde], in Organ of Corti, Hair Cells, Auditory, Outer, Cell Line, Intracellular Space (PMID 34302894)
- ferrostatin-1 inhibits the reaction [[the compound affects lipid catabolic process] which results in increased oxidation of C11-BODIPY(581-591)], in Organ of Corti, Hair Cells, Auditory, Outer, Cell Line, Intracellular Space (PMID 34302894)
- hesperetin inhibits the reaction [the compound results in increased lipid catabolic process], in Kidney (PMID 31153982)
- Linagliptin inhibits the reaction [[the compound affects lipid catabolic process] which results in increased abundance of Malondialdehyde], in Hippocampus (PMID 32567747)
- Oleanolic Acid inhibits the reaction [the compound results in increased lipid catabolic process], in Kidney (PMID 31306688)
- Oleanolic Acid inhibits the reaction [[the compound results in increased lipid catabolic process] which results in increased abundance of 4-hydroxy-2-nonenal], in Kidney (PMID 31306688)
- pinitol inhibits the reaction [the compound results in increased lipid catabolic process], in Kidney (PMID 29752894)
- Resveratrol inhibits the reaction [the compound results in increased lipid catabolic process] (PMID 28606469)
- [sarpogrelate co-treated with Carbidopa] inhibits the reaction [[the compound affects lipid catabolic process] which results in increased abundance of Malondialdehyde], in Kidney (PMID 34560070)
- sarpogrelate inhibits the reaction [[the compound affects lipid catabolic process] which results in increased abundance of Malondialdehyde], in Kidney (PMID 34560070)
- Streptozocin inhibits the reaction [the compound results in increased lipid catabolic process], in Kidney (PMID 25665769)
- the compound results in increased lipid droplet formation, in Kidney Tubules, Epithelial Cells (PMID 35367536)
- Melatonin inhibits the reaction [the compound results in increased lipid droplet formation], in Kidney Tubules, Epithelial Cells (PMID 35367536)
- [1-(4-(6-bromobenzo(1,3)dioxol-5-yl)-3a,4,5,9b-tetrahydro-3H-cyclopenta(c)quinolin-8-yl)ethanone co-treated with Phosphorus, Dietary] inhibits the reaction [[the compound results in increased lipid oxidation] which results in increased abundance of Malondialdehyde], in Kidney (PMID 38795875)
- 2-(4-(2-carboxyethyl)phenethylamino)-5'-N-ethylcarboxamidoadenosine inhibits the reaction [[[Phosphorus, Dietary co-treated with the compound] affects lipid oxidation] which results in increased abundance of Malondialdehyde], in Kidney (PMID 39332792)
- apelin-13 peptide inhibits the reaction [[the compound affects lipid oxidation] which results in increased abundance of Malondialdehyde], in Cochlea (PMID 37395757)
- the compound affects lipid oxidation, in Cochlea (PMID 37395757)
- [the compound affects lipid oxidation] which results in increased abundance of Malondialdehyde, in Cochlea (PMID 37395757)
- the compound results in increased lipid oxidation, in Kidney (PMID 26165641, 38014886, 38795875)
- the compound results in increased lipid oxidation, in Testis (PMID 27815112)
- the compound results in increased lipid oxidation, in Myocardium (PMID 33952797)
- [the compound results in increased lipid oxidation] which results in increased abundance of 4-hydroxy-2-nonenal, in Ovary (PMID 38056807)
- [the compound results in increased lipid oxidation] which results in increased abundance of Malondialdehyde, in Kidney (PMID 38014886, 38795875)
- [the compound results in increased lipid oxidation] which results in increased abundance of Malondialdehyde, in Testis (PMID 27815112)
- [the compound results in increased lipid oxidation] which results in increased abundance of Malondialdehyde, in Myocardium (PMID 33952797)
- [the compound results in increased lipid oxidation] which results in increased abundance of Thiobarbituric Acid Reactive Substances, in Kidney (PMID 26165641)
- cordycepin inhibits the reaction [[the compound results in increased lipid oxidation] which results in increased abundance of Malondialdehyde], in Kidney (PMID 38014886)
- Edaravone inhibits the reaction [the compound results in increased lipid oxidation], in Kidney (PMID 26165641)
- Edaravone inhibits the reaction [[the compound results in increased lipid oxidation] which results in increased abundance of Thiobarbituric Acid Reactive Substances], in Kidney (PMID 26165641)
- ferrostatin-1 inhibits the reaction [[the compound results in increased lipid oxidation] which results in increased abundance of 4-hydroxy-2-nonenal], in Ovary (PMID 38056807)
- GSK3B protein affects the reaction [[the compound results in increased lipid oxidation] which results in increased abundance of Malondialdehyde], in Kidney (PMID 38014886)
- Hemin inhibits the reaction [the compound results in increased lipid oxidation], in Testis (PMID 27815112)
- Hemin inhibits the reaction [[the compound results in increased lipid oxidation] which results in increased abundance of Malondialdehyde], in Testis (PMID 27815112)
- [Phosphorus, Dietary co-treated with the compound] affects lipid oxidation, in Kidney (PMID 39332792)
- [[Phosphorus, Dietary co-treated with the compound] affects lipid oxidation] which results in increased abundance of Malondialdehyde, in Kidney (PMID 39332792)
- Rosiglitazone inhibits the reaction [[the compound results in increased lipid oxidation] which results in increased abundance of 4-hydroxy-2-nonenal], in Ovary (PMID 38056807)
- salvianolic acid B inhibits the reaction [the compound results in increased lipid oxidation], in Myocardium (PMID 33952797)
- salvianolic acid B inhibits the reaction [[the compound results in increased lipid oxidation] which results in increased abundance of Malondialdehyde], in Myocardium (PMID 33952797)
- the compound affects L-phenylalanine metabolic process, in Serum (PMID 35447140)
- [the compound affects L-phenylalanine metabolic process] which affects the abundance of Phenylalanine, in Serum (PMID 35447140)
- Omeprazole affects the reaction [[the compound affects L-phenylalanine metabolic process] which affects the abundance of Phenylalanine], in Serum (PMID 35447140)
- [3-(4-dimethylamino-naphthalen-1-ylmethylene)-1,3-dihydro-indol-2-one co-treated with the compound] results in increased lymphangiogenesis, in Kidney (PMID 34658261)
- the compound results in increased lymphocyte migration, in Kidney (PMID 31493026)
- SLC22A1 protein affects the reaction [the compound results in increased lymphocyte migration], in Kidney (PMID 31493026)

Compound: Cisplatin (MeSH D002945)
